Pathway figure: LRRC8A involved mechanisms
Paper: LRRC8A: A multifaceted regulator in cancer, neurological disorders, metabolic diseases and immune modulation. Longjun Yang, et al. Genes Dis. 2026 Mar;13(2). PMC12719662, F6
Automatic matches of the figure's words to Homo sapiens gene names (unchecked): LRRC8A, WNK1, NOX1, INSR, TRADD, RIPK1, GRB2, LCK, IRS1, GAB2, YBX1, OSR1, MDM2, STAT3, NSUN2, BAX, XPC, COL1A1, FN1, JAK2

Caption: LRRC8A involved mechanisms. Regulatory mechanisms of LRRC8A: LRRC8A activates its own transcription by binding to NOX1 and activating the NF-κB signaling pathway. NSUN2 modifies LRRC8A mRNA with m5C, enhancing its stability and thus increasing LRRC8A expression. MSK1 phosphorylates and activates LRRC8A, aiding cell volume recovery and survival under hypertonic conditions. Signaling pathways involving LRRC8A: LRRC8A activates the PI3K-AKT signaling pathway, insulin signaling pathway, MAPK signaling pathway, and JAK-STAT signaling pathway through its LRR domain by interacting with GRB2
